taurine---2-oxoglutarate transaminase
EC 2.6.1.55
Class: Transferases > Transferring nitrogenous groups > Transaminases
Systematic name: taurine:2-oxoglutarate aminotransferase
Also called: taurine aminotransferase; taurine transaminase; taurine---alpha-ketoglutarate aminotransferase; taurine---glutamate transaminase

## Reaction
- taurine + 2-oxoglutarate = 2-sulfoacetaldehyde + L-glutamate

## Reactions in KEGG
- beta-Alanine + 2-Oxoglutarate <=> 3-Oxopropanoate + L-Glutamate (R00908)
- Taurine + 2-Oxoglutarate <=> Sulfoacetaldehyde + L-Glutamate (R01684)

## Substrates
- taurine; 2-oxoglutarate

## Products
- 2-sulfoacetaldehyde; L-glutamate

## Pathways
- beta-Alanine metabolism (map00410)
- Taurine and hypotaurine metabolism (map00430)
- Metabolic pathways (map01100)

## Comment
- A pyridoxal-phosphate protein. Also acts on D,L-3-amino-isobutanoate, beta-alanine and 3-aminopropanesulfonate. Involved in the microbial utilization of beta-alanine.

## Orthologs
- taurine---2-oxoglutarate transaminase (toa, K15372)

## History
- EC 2.6.1.55 created 1976, modified 2003

## References
- Toyama S et al. Crystalline taurine: -ketoglutarate aminotransferase from Achromobacter superficialis. Biochem Biophys Res Commun 46:1374-9 (1972) PMID:5012173
- Cook AM and Denger K. Dissimilation of the C2 sulfonates. Arch Microbiol 179:1-6 (2002) PMID:12471498
